Organism: Homo sapiens
Source: CORUM
Cell line: HEK293 cells
Purification: coimmunoprecipitation
Reference: PMID 30282023

Subunits (2):
- EGFLAM (EGF like, fibronectin type III and laminin G domains): Pikachurin
- GPR179 (G protein-coupled receptor 179): Probable G-protein coupled receptor 179

Complex: EGFLAM-GPR179 complex
The transsynaptic binding of the orphan receptor GPR179 to the dystroglycan-pikachurin complex Is essential for the synaptic organization of photoreceptors (PMID: 30282023).
Functions: G protein-coupled receptor signaling pathway; visual perception; synapse organization
